sodium arsenite (part 8 of 17)
Rattus norvegicus, Comparative Toxicogenomics Database, MeSH C017947

- HBEGF protein inhibits the reaction [sodium arsenite results in decreased astrocyte development], in Brain, Astrocytes (PMID 29228391)
- SB 3CT compound inhibits the reaction [sodium arsenite results in decreased astrocyte development], in Brain, Astrocytes (PMID 29228391)
- sodium arsenite results in decreased astrocyte development, in Brain, Astrocytes (PMID 29228391)
- ferulic acid inhibits the reaction [[[sodium arsenite results in increased abundance of Arsenic] which affects ATP metabolic process] which results in decreased abundance of Adenosine Triphosphate], in Myocardium, Intracellular Space (PMID 31584213)
- [sodium arsenite results in increased abundance of Arsenic] which affects ATP metabolic process, in Myocardium, Intracellular Space (PMID 31584213)
- [[sodium arsenite results in increased abundance of Arsenic] which affects ATP metabolic process] which results in decreased abundance of Adenosine Triphosphate, in Myocardium, Intracellular Space (PMID 31584213)
- [sodium arsenite results in increased abundance of Arsenic] which results in increased autophagosome assembly, in Kidney (PMID 31844926)
- sodium arsenite results in increased autophagosome assembly, in Urinary Bladder, Epithelial Cells (PMID 26432159)
- 3-methyladenine inhibits the reaction [sodium arsenite results in increased autophagosome maturation], in Neurons, Cells, Cultured (PMID 25639566)
- sodium arsenite results in increased autophagosome maturation, in Neurons, Cells, Cultured (PMID 25639566)
- ATG7 mutant form inhibits the reaction [sodium arsenite results in increased autophagy], in Neurons, Cells, Cultured (PMID 25639566)
- sodium arsenite results in increased autophagy, in Neurons, Cells, Cultured (PMID 25639566)
- [sodium arsenite co-treated with lead acetate co-treated with Cadmium Chloride] results in decreased axon development, in Corpus Callosum (PMID 23680456)
- [sodium arsenite co-treated with lead acetate co-treated with Cadmium Chloride] results in decreased axon development, in Optic Nerve (PMID 23680456)
- sodium arsenite results in decreased basement membrane organization, in Lung, Epithelium (PMID 34673086)
- sodium arsenite inhibits the reaction [Ketoprofen results in decreased behavioral response to formalin induced pain] (PMID 22236721)
- mecobalamin inhibits the reaction [[sodium arsenite results in increased abundance of Arsenic] which results in decreased behavioral response to pain], in Foot (PMID 33739591)
- [sodium arsenite results in increased abundance of Arsenic] which results in decreased behavioral response to pain, in Foot (PMID 33739591)
- [Acetylcysteine co-treated with Atorvastatin] inhibits the reaction [sodium arsenite results in increased bleb assembly], in Erythrocytes (PMID 20946910)
- sodium arsenite results in increased bleb assembly, in Erythrocytes (PMID 20946910)
- [Ascorbic Acid co-treated with alpha-Tocopherol] inhibits the reaction [[[sodium arsenite results in increased detection of oxidative stress] which results in decreased catalase activity] which results in decreased activity of CAT protein], in Spleen (PMID 37704839)
- [Ascorbic Acid co-treated with alpha-Tocopherol] inhibits the reaction [[[sodium arsenite results in increased detection of oxidative stress] which results in decreased catalase activity] which results in decreased activity of CAT protein], in Thymus Gland (PMID 37704839)
- carvacrol inhibits the reaction [[sodium arsenite results in decreased catalase activity] which results in decreased activity of CAT protein], in Liver (PMID 39318027)
- sodium arsenite results in decreased catalase activity, in Spleen (PMID 37704839)
- sodium arsenite results in decreased catalase activity, in Thymus Gland (PMID 37704839)
- sodium arsenite results in decreased catalase activity, in Liver (PMID 39318027)
- [sodium arsenite results in decreased catalase activity] which results in decreased activity of CAT protein, in Spleen (PMID 37704839)
- [sodium arsenite results in decreased catalase activity] which results in decreased activity of CAT protein, in Thymus Gland (PMID 37704839)
- [sodium arsenite results in decreased catalase activity] which results in decreased activity of CAT protein, in Liver (PMID 39318027)
- [sodium arsenite results in increased detection of oxidative stress] which results in decreased catalase activity, in Spleen (PMID 37704839)
- [sodium arsenite results in increased detection of oxidative stress] which results in decreased catalase activity, in Thymus Gland (PMID 37704839)
- [[sodium arsenite results in increased detection of oxidative stress] which results in decreased catalase activity] which results in decreased activity of CAT protein, in Spleen (PMID 37704839)
- [[sodium arsenite results in increased detection of oxidative stress] which results in decreased catalase activity] which results in decreased activity of CAT protein, in Thymus Gland (PMID 37704839)
- 3-methyladenine inhibits the reaction [sodium arsenite results in increased cell death], in Neurons, Cells, Cultured (PMID 25639566)
- ATG7 mutant form inhibits the reaction [sodium arsenite results in increased cell death], in Neurons, Cells, Cultured (PMID 25639566)
- Buthionine Sulfoximine promotes the reaction [sodium arsenite results in increased cell death], in Cell Line, Liver, Epithelial Cells (PMID 12018983)
- [[sodium arsenite results in increased abundance of Arsenic] which co-treated with Zinc deficiency] results in increased cell death, in Insulin-Secreting Cells, Cell Line, Tumor (PMID 31542844)
- sodium arsenite results in increased cell death, in Cell Line, Liver, Epithelial Cells (PMID 12018983)
- sodium arsenite results in increased cell death, in Neurons, Cells, Cultured (PMID 25639566)
- [sodium arsenite results in increased abundance of Arsenic] which results in decreased cell differentiation, in Liver, Capillaries, Endothelial Cells (PMID 37999580)
- [[sodium arsenite results in increased abundance of Arsenic] which results in decreased cell differentiation] which results in increased expression of PECAM1 protein, in Liver, Capillaries, Endothelial Cells (PMID 37999580)
- Buthionine Sulfoximine promotes the reaction [[sodium arsenite results in increased abundance of arsenite] which results in decreased cell migration], in Neural Stem Cells (PMID 31272005)
- [sodium arsenite results in increased abundance of arsenite] which results in decreased cell migration, in Neural Stem Cells (PMID 31272005)
- [Ascorbic Acid co-treated with alpha-Tocopherol] inhibits the reaction [sodium arsenite results in decreased cell population proliferation], in Thymocytes (PMID 37704839)
- pimagedine inhibits the reaction [sodium arsenite results in increased cell population proliferation], in Liver, Kupffer Cells (PMID 34006163)
- S-methylisothiopseudouronium inhibits the reaction [sodium arsenite results in increased cell population proliferation], in Liver, Kupffer Cells (PMID 34006163)
- [sodium arsenite co-treated with Methylnitrosourea] results in increased cell population proliferation, in Urinary Bladder, Epithelial Cells (PMID 38977090)
- sodium arsenite results in decreased cell population proliferation, in Thymocytes (PMID 37704839)
- [sodium arsenite results in increased abundance of Arsenic] which results in increased cell population proliferation, in Prostate (PMID 38909693)
- sodium arsenite results in increased cell population proliferation, in Liver, Kupffer Cells (PMID 34006163)
- sodium arsenite results in increased cell population proliferation, in Urinary Bladder, Epithelial Cells (PMID 38977090)
- Acetylcarnitine inhibits the reaction [sodium arsenite results in decreased cell redox homeostasis], in Liver (PMID 26349760)
- Acetylcarnitine inhibits the reaction [sodium arsenite results in decreased cell redox homeostasis], in Kidney (PMID 26349760)
- Acetylcarnitine inhibits the reaction [sodium arsenite results in decreased cell redox homeostasis], in Myocardium (PMID 26349760)
- Acetylcarnitine inhibits the reaction [sodium arsenite results in decreased cell redox homeostasis], in Lung (PMID 26349760)
- Acetylcarnitine inhibits the reaction [sodium arsenite results in decreased cell redox homeostasis], in Brain (PMID 26349760)
- Acetylcarnitine inhibits the reaction [sodium arsenite results in decreased cell redox homeostasis], in Plasma (PMID 26349760)
- Acetylcarnitine inhibits the reaction [[sodium arsenite results in decreased cell redox homeostasis] which results in decreased abundance of Sulfhydryl Compounds], in Liver (PMID 26349760)
- Acetylcarnitine inhibits the reaction [[sodium arsenite results in decreased cell redox homeostasis] which results in decreased abundance of Sulfhydryl Compounds], in Kidney (PMID 26349760)
- Acetylcarnitine inhibits the reaction [[sodium arsenite results in decreased cell redox homeostasis] which results in decreased abundance of Sulfhydryl Compounds], in Myocardium (PMID 26349760)
- Acetylcarnitine inhibits the reaction [[sodium arsenite results in decreased cell redox homeostasis] which results in decreased abundance of Sulfhydryl Compounds], in Lung (PMID 26349760)
- Acetylcarnitine inhibits the reaction [[sodium arsenite results in decreased cell redox homeostasis] which results in decreased abundance of Sulfhydryl Compounds], in Brain (PMID 26349760)
- Acetylcarnitine inhibits the reaction [[sodium arsenite results in decreased cell redox homeostasis] which results in decreased abundance of Sulfhydryl Compounds], in Plasma (PMID 26349760)
- Plant Extracts inhibits the reaction [sodium arsenite results in decreased cell redox homeostasis], in Liver (PMID 26085057)
- Plant Extracts inhibits the reaction [[sodium arsenite results in decreased cell redox homeostasis] which results in decreased abundance of Antioxidants], in Liver (PMID 26085057)
- sodium arsenite results in decreased cell redox homeostasis, in Liver (PMID 26085057, 26349760)
- sodium arsenite results in decreased cell redox homeostasis, in Kidney (PMID 26349760, 28366046)
- sodium arsenite results in decreased cell redox homeostasis, in Myocardium (PMID 26349760)
- sodium arsenite results in decreased cell redox homeostasis, in Lung (PMID 26349760)
- sodium arsenite results in decreased cell redox homeostasis, in Brain (PMID 26349760)
- sodium arsenite results in decreased cell redox homeostasis, in Plasma (PMID 26349760)
- sodium arsenite results in decreased cell redox homeostasis, in Heart (PMID 28366046)
- [sodium arsenite results in decreased cell redox homeostasis] which results in decreased abundance of Antioxidants, in Liver (PMID 26085057)
- [sodium arsenite results in decreased cell redox homeostasis] which results in decreased abundance of Antioxidants, in Kidney (PMID 28366046)
- [sodium arsenite results in decreased cell redox homeostasis] which results in decreased abundance of Sulfhydryl Compounds, in Liver (PMID 26349760)
- [sodium arsenite results in decreased cell redox homeostasis] which results in decreased abundance of Sulfhydryl Compounds, in Kidney (PMID 26349760, 28366046)
- [sodium arsenite results in decreased cell redox homeostasis] which results in decreased abundance of Sulfhydryl Compounds, in Myocardium (PMID 26349760)
- [sodium arsenite results in decreased cell redox homeostasis] which results in decreased abundance of Sulfhydryl Compounds, in Lung (PMID 26349760)
- [sodium arsenite results in decreased cell redox homeostasis] which results in decreased abundance of Sulfhydryl Compounds, in Brain (PMID 26349760)
- [sodium arsenite results in decreased cell redox homeostasis] which results in decreased abundance of Sulfhydryl Compounds, in Plasma (PMID 26349760)
- [sodium arsenite results in decreased cell redox homeostasis] which results in decreased abundance of Sulfhydryl Compounds, in Heart (PMID 28366046)
- [Sodium Selenite co-treated with Plant Extracts] inhibits the reaction [sodium arsenite results in decreased cell redox homeostasis], in Liver (PMID 26085057)
- [Sodium Selenite co-treated with Plant Extracts] inhibits the reaction [[sodium arsenite results in decreased cell redox homeostasis] which results in decreased abundance of Antioxidants], in Liver (PMID 26085057)
- Sodium Selenite inhibits the reaction [sodium arsenite results in decreased cell redox homeostasis], in Liver (PMID 26085057)
- Sodium Selenite inhibits the reaction [[sodium arsenite results in decreased cell redox homeostasis] which results in decreased abundance of Antioxidants], in Liver (PMID 26085057)
- Atorvastatin inhibits the reaction [sodium arsenite results in increased cellular lipid catabolic process], in Aorta (PMID 25218292)
- sodium arsenite results in increased cellular lipid catabolic process, in Aorta (PMID 25218292)
- Buthionine Sulfoximine promotes the reaction [[sodium arsenite results in increased abundance of arsenite] which results in decreased cellular metabolic process], in Neural Stem Cells (PMID 31272005)
- Minocycline inhibits the reaction [sodium arsenite results in decreased cellular metabolic process], in PC12 Cells (PMID 35939230)
- monoisoamyl-2,3-dimercaptosuccinate inhibits the reaction [sodium arsenite results in increased cellular metabolic process], in Urinary Bladder, Cell Line, Tumor (PMID 32474354)
- sodium arsenite results in decreased cellular metabolic process, in Islets of Langerhans, Cells, Cultured (PMID 32531573)
- sodium arsenite results in decreased cellular metabolic process, in PC12 Cells (PMID 35939230)
- sodium arsenite results in decreased cellular metabolic process, in Liver, Cell Line, Transformed (PMID 36988786)
- sodium arsenite results in decreased cellular metabolic process, in Osteoclasts (PMID 36456742)
- [sodium arsenite results in increased abundance of Arsenic] promotes the reaction [Zinc deficiency results in decreased cellular metabolic process], in Insulin-Secreting Cells, Cell Line, Tumor (PMID 31542844)
- [sodium arsenite results in increased abundance of Arsenic] which results in decreased cellular metabolic process, in Insulin-Secreting Cells, Cell Line, Tumor (PMID 31542844)
- [sodium arsenite results in increased abundance of Arsenic] which results in decreased cellular metabolic process, in Astrocytes, Cells, Cultured (PMID 39693001)
- [sodium arsenite results in increased abundance of arsenite] which results in decreased cellular metabolic process, in Neural Stem Cells (PMID 31272005)
- sodium arsenite results in increased cellular metabolic process, in Urinary Bladder, Cell Line, Tumor (PMID 32474354)
- Atorvastatin inhibits the reaction [sodium arsenite results in increased cellular response to arsenic-containing substance], in Aorta, Thoracic (PMID 25058445)
- sodium arsenite results in increased cellular response to arsenic-containing substance, in Aorta, Thoracic (PMID 25058445)
- Acetylcysteine inhibits the reaction [[sodium arsenite results in increased abundance of Arsenic] which results in increased cellular response to DNA damage stimulus], in Uterus (PMID 32402895)
- Ascorbic Acid inhibits the reaction [sodium arsenite results in increased cellular response to DNA damage stimulus], in Plasma (PMID 29736388)
- chrysin inhibits the reaction [sodium arsenite results in increased cellular response to DNA damage stimulus], in Liver (PMID 29308674)
- chrysin inhibits the reaction [sodium arsenite results in increased cellular response to DNA damage stimulus], in Blood (PMID 29308674)
- chrysin inhibits the reaction [sodium arsenite results in increased cellular response to DNA damage stimulus], in Brain (PMID 29308674)
- Curcumin inhibits the reaction [sodium arsenite results in increased cellular response to DNA damage stimulus], in Uterus (PMID 31199764)
- Hesperidin inhibits the reaction [[sodium arsenite affects cellular response to DNA damage stimulus] which results in increased abundance of 8-Hydroxy-2'-Deoxyguanosine], in Kidney (PMID 30066062)
- Hesperidin inhibits the reaction [[sodium arsenite affects cellular response to DNA damage stimulus] which results in increased abundance of 8-Hydroxy-2'-Deoxyguanosine], in Liver (PMID 30066062)
- monoisoamyl-2,3-dimercaptosuccinate inhibits the reaction [[sodium arsenite results in increased cellular response to DNA damage stimulus] which results in increased abundance of 8-Hydroxy-2'-Deoxyguanosine], in Serum (PMID 32474354)
- monoisoamyl-2,3-dimercaptosuccinate inhibits the reaction [[sodium arsenite results in increased cellular response to DNA damage stimulus] which results in increased abundance of 8-Hydroxy-2'-Deoxyguanosine], in Urinary Bladder (PMID 32474354)
- Plant Extracts inhibits the reaction [sodium arsenite results in increased cellular response to DNA damage stimulus], in Plasma (PMID 29736388)
- sodium arsenite affects cellular response to DNA damage stimulus, in Liver (PMID 30066062)
- sodium arsenite affects cellular response to DNA damage stimulus, in Kidney (PMID 30066062)
- [sodium arsenite affects cellular response to DNA damage stimulus] which results in increased abundance of 8-Hydroxy-2'-Deoxyguanosine, in Kidney (PMID 30066062)
- [sodium arsenite affects cellular response to DNA damage stimulus] which results in increased abundance of 8-Hydroxy-2'-Deoxyguanosine, in Liver (PMID 30066062)
- [sodium arsenite results in increased abundance of Arsenic] which results in increased cellular response to DNA damage stimulus, in Uterus (PMID 32402895)
- sodium arsenite results in increased cellular response to DNA damage stimulus, in Brain (PMID 29308674)
- sodium arsenite results in increased cellular response to DNA damage stimulus, in Plasma (PMID 29736388)
- sodium arsenite results in increased cellular response to DNA damage stimulus, in Liver (PMID 29308674)
- sodium arsenite results in increased cellular response to DNA damage stimulus, in Blood (PMID 29308674)
- sodium arsenite results in increased cellular response to DNA damage stimulus, in Uterus (PMID 31199764)
- sodium arsenite results in increased cellular response to DNA damage stimulus, in Serum (PMID 32474354)
- sodium arsenite results in increased cellular response to DNA damage stimulus, in Urinary Bladder (PMID 32474354)
- [sodium arsenite results in increased cellular response to DNA damage stimulus] which results in increased abundance of 8-Hydroxy-2'-Deoxyguanosine, in Serum (PMID 32474354)
- [sodium arsenite results in increased cellular response to DNA damage stimulus] which results in increased abundance of 8-Hydroxy-2'-Deoxyguanosine, in Urinary Bladder (PMID 32474354)
- sodium arsenite affects cellular response to lectin, in Spleen (PMID 28007638)
- sodium arsenite affects cellular response to lipopolysaccharide, in Spleen (PMID 28007638)
- sodium arsenite affects cellular response to redox state, in Spleen (PMID 28007638)
- monoisoamyl-2,3-dimercaptosuccinate inhibits the reaction [sodium arsenite affects cellular response to sodium arsenite], in Cerebellum (PMID 23644418)
- monoisoamyl-2,3-dimercaptosuccinate inhibits the reaction [sodium arsenite affects cellular response to sodium arsenite], in Cerebral Cortex (PMID 23644418)
- monoisoamyl-2,3-dimercaptosuccinate inhibits the reaction [sodium arsenite affects cellular response to sodium arsenite], in Hippocampus (PMID 23644418)
- sodium arsenite affects cellular response to sodium arsenite, in Cerebellum (PMID 23644418)
- sodium arsenite affects cellular response to sodium arsenite, in Cerebral Cortex (PMID 23644418)
- sodium arsenite affects cellular response to sodium arsenite, in Hippocampus (PMID 23644418)
- Ozone inhibits the reaction [sodium arsenite affects cell volume homeostasis], in Liver (PMID 36437433)
- sodium arsenite affects cell volume homeostasis, in Liver (PMID 36437433)
- [sodium arsenite co-treated with lead acetate co-treated with Cadmium Chloride] results in decreased central nervous system myelin maintenance, in Corpus Callosum (PMID 23680456)
- [sodium arsenite co-treated with lead acetate co-treated with Cadmium Chloride] results in decreased central nervous system myelin maintenance, in Optic Nerve (PMID 23680456)
- Atorvastatin inhibits the reaction [sodium arsenite results in increased cholesterol biosynthetic process], in Serum (PMID 25218292)
- coenzyme Q10 inhibits the reaction [sodium arsenite results in increased cholesterol biosynthetic process], in Serum (PMID 27174133)
- naringin inhibits the reaction [sodium arsenite results in increased cholesterol biosynthetic process], in Serum (PMID 27174133)
- Plant Extracts inhibits the reaction [sodium arsenite results in increased cholesterol biosynthetic process], in Serum (PMID 29736388)
- sodium arsenite affects cholesterol biosynthetic process, in Liver (PMID 26044777)
- sodium arsenite results in decreased cholesterol biosynthetic process, in Brain (PMID 26044777)
- sodium arsenite results in increased cholesterol biosynthetic process, in Serum (PMID 25218292, 27174133, 29736388)
- Ascorbic Acid inhibits the reaction [sodium arsenite affects cholesterol homeostasis], in Heart (PMID 23194016)
- Atorvastatin inhibits the reaction [sodium arsenite affects cholesterol homeostasis], in Serum (PMID 20694523)
- Curcumin inhibits the reaction [sodium arsenite affects cholesterol homeostasis], in Plasma (PMID 18809455)
- eleostearic acid inhibits the reaction [sodium arsenite affects cholesterol homeostasis], in Kidney (PMID 23422533)
- eleostearic acid inhibits the reaction [[sodium arsenite affects cholesterol homeostasis] which results in increased abundance of Cholesterol], in Kidney (PMID 23422533)
- Fenofibrate inhibits the reaction [sodium arsenite affects cholesterol homeostasis], in Serum (PMID 20694523)
- p-coumaric acid inhibits the reaction [sodium arsenite affects cholesterol homeostasis], in Heart (PMID 23194016)
- punicic acid inhibits the reaction [sodium arsenite affects cholesterol homeostasis], in Kidney (PMID 23422533)
- punicic acid inhibits the reaction [[sodium arsenite affects cholesterol homeostasis] which results in increased abundance of Cholesterol], in Kidney (PMID 23422533)
- Silybin inhibits the reaction [sodium arsenite affects cholesterol homeostasis], in Plasma (PMID 24062023)
- Silybin inhibits the reaction [sodium arsenite affects cholesterol homeostasis], in Heart (PMID 24062023)
- sodium arsenite affects cholesterol homeostasis, in Plasma (PMID 18809455, 24062023)
- sodium arsenite affects cholesterol homeostasis, in Heart (PMID 23194016, 24062023)
- sodium arsenite affects cholesterol homeostasis, in Serum (PMID 20694523)
- sodium arsenite affects cholesterol homeostasis, in Kidney (PMID 23422533)
- [sodium arsenite affects cholesterol homeostasis] which results in increased abundance of Cholesterol, in Kidney (PMID 23422533)
- sodium arsenite results in decreased cholesterol homeostasis, in Blood, Serum (PMID 39746780)
- [sodium arsenite results in increased abundance of Arsenic] which affects cholesterol metabolic process, in Heart (PMID 37906532)
- [[sodium arsenite results in increased abundance of Arsenic] which affects cholesterol metabolic process] which results in decreased abundance of Cholesterol, HDL, in Heart (PMID 37906532)
- [[sodium arsenite results in increased abundance of Arsenic] which affects cholesterol metabolic process] which results in increased abundance of Cholesterol, in Heart (PMID 37906532)
- [[sodium arsenite results in increased abundance of Arsenic] which affects cholesterol metabolic process] which results in increased abundance of Cholesterol, LDL, in Heart (PMID 37906532)
- [sodium arsenite results in increased abundance of Arsenic] which results in increased cholesterol metabolic process, in Testis (PMID 33127376)
- [[sodium arsenite results in increased abundance of Arsenic] which results in increased cholesterol metabolic process] which results in increased abundance of Cholesterol, in Testis (PMID 33127376)
- sulforaphane inhibits the reaction [[[sodium arsenite results in increased abundance of Arsenic] which affects cholesterol metabolic process] which results in decreased abundance of Cholesterol, HDL], in Heart (PMID 37906532)
- sulforaphane inhibits the reaction [[[sodium arsenite results in increased abundance of Arsenic] which affects cholesterol metabolic process] which results in increased abundance of Cholesterol], in Heart (PMID 37906532)
- sulforaphane inhibits the reaction [[[sodium arsenite results in increased abundance of Arsenic] which affects cholesterol metabolic process] which results in increased abundance of Cholesterol, LDL], in Heart (PMID 37906532)
- ethyl 6-(N-(2-chloro-4-fluorophenyl)sulfamoyl)cyclohex-1-ene-1-carboxylate inhibits the reaction [sodium arsenite results in decreased cholinesterase activity], in Blood, Serum (PMID 39083929)
- Ginkgo biloba extract inhibits the reaction [sodium arsenite results in decreased cholinesterase activity], in Serum (PMID 34251737)
- sodium arsenite results in decreased cholinesterase activity, in Serum (PMID 34251737)
- sodium arsenite results in decreased cholinesterase activity, in Blood, Serum (PMID 39083929)
- sodium arsenite results in increased chromosome condensation, in Lung, Epithelium (PMID 34673086)
- Acetylcysteine inhibits the reaction [[[sodium arsenite results in increased abundance of Arsenic] which affects cobalamin metabolic process] which results in decreased abundance of Vitamin B 12], in Serum (PMID 32402895)
- Curcumin inhibits the reaction [[sodium arsenite affects cobalamin metabolic process] which results in decreased abundance of Vitamin B 12], in Serum (PMID 31199764)
- sodium arsenite affects cobalamin metabolic process, in Serum (PMID 31199764)
- [sodium arsenite affects cobalamin metabolic process] which results in decreased abundance of Vitamin B 12, in Serum (PMID 31199764)
- [sodium arsenite results in increased abundance of Arsenic] which affects cobalamin metabolic process, in Serum (PMID 32402895)
- [[sodium arsenite results in increased abundance of Arsenic] which affects cobalamin metabolic process] which results in decreased abundance of Vitamin B 12, in Serum (PMID 32402895)
- Succimer inhibits the reaction [[[sodium arsenite results in increased abundance of Arsenic] which affects cobalamin metabolic process] which results in decreased abundance of Vitamin B 12], in Serum (PMID 32402895)
- Arsenic inhibits the reaction [[sodium arsenite results in increased abundance of Arsenic] which results in increased collagen fibril organization], in Kidney (PMID 33026618)
- N-(1,2,3,5,6,7-hexahydro-S-indacen-4-ylcarbamoyl)-4-(2-hydroxy-2-propanyl)-2-furansulfonamide inhibits the reaction [sodium arsenite results in increased collagen fibril organization], in Liver (PMID 38564859)
- pimagedine inhibits the reaction [[sodium arsenite results in increased collagen fibril organization] which results in increased abundance of Hydroxyproline], in Kidney (PMID 34006163)
- pimagedine inhibits the reaction [[sodium arsenite results in increased collagen fibril organization] which results in increased abundance of Hydroxyproline], in Liver (PMID 34006163)
- S-methylisothiopseudouronium inhibits the reaction [[sodium arsenite results in increased collagen fibril organization] which results in increased abundance of Hydroxyproline], in Kidney (PMID 34006163)
- S-methylisothiopseudouronium inhibits the reaction [[sodium arsenite results in increased collagen fibril organization] which results in increased abundance of Hydroxyproline], in Liver (PMID 34006163)
- [sodium arsenite results in increased abundance of Arsenic] which results in increased collagen fibril organization, in Kidney (PMID 33026618)
- [sodium arsenite results in increased abundance of Arsenic] which results in increased collagen fibril organization, in Liver (PMID 37999580)
- [[sodium arsenite results in increased abundance of Arsenic] which results in increased collagen fibril organization] which results in increased expression of COL1A1 protein, in Liver (PMID 37999580)
- sodium arsenite results in increased collagen fibril organization, in Kidney (PMID 34006163)
- sodium arsenite results in increased collagen fibril organization, in Liver (PMID 34006163, 38564859)
- [sodium arsenite results in increased collagen fibril organization] which results in increased abundance of Hydroxyproline, in Kidney (PMID 34006163)
- [sodium arsenite results in increased collagen fibril organization] which results in increased abundance of Hydroxyproline, in Liver (PMID 34006163)
- sodium arsenite results in decreased contact inhibition, in Kidney, Stem Cells, Cell Line (PMID 23137061)
- sodium arsenite affects copper ion homeostasis, in Liver (PMID 24620584)
- sodium arsenite affects copper ion homeostasis, in Pancreas (PMID 24620584)
- [Ascorbic Acid co-treated with alpha-Tocopherol] inhibits the reaction [[sodium arsenite results in increased corticosterone secretion] which results in increased abundance of Corticosterone], in Plasma (PMID 37704839)
- sodium arsenite results in increased corticosterone secretion, in Plasma (PMID 37704839)
- [sodium arsenite results in increased corticosterone secretion] which results in increased abundance of Corticosterone, in Plasma (PMID 37704839)
- [Ascorbic Acid co-treated with alpha-Tocopherol] inhibits the reaction [[sodium arsenite results in increased corticotropin secretion] which results in increased abundance of POMC protein], in Plasma (PMID 37704839)
- sodium arsenite results in increased corticotropin secretion, in Plasma (PMID 37704839)
- [sodium arsenite results in increased corticotropin secretion] which results in increased abundance of POMC protein, in Plasma (PMID 37704839)
